L-threonine degradation via oxydo-reductase pathway in Aliivibrio fischeri (strain MJ11) (Vibrio fischeri)

Class: Amino-acid degradation

Sub-pathway: glycine from L-threonine
Step 1 of 2: L-threonine 3-dehydrogenase, gene tdh (VFMJ11_A0460), UniProt B5ETJ6, EC 1.1.1.103
  L-threonine + NAD(+) = (2S)-2-amino-3-oxobutanoate + NADH + H(+) [RHEA:13161]
  Cofactors: Zn(2+)
  Location: Cytoplasm
  Function: Catalyzes the NAD(+)-dependent oxidation of L-threonine to 2-amino-3-ketobutyrate.
  Evidence for the pathway: by sequence model
